MNXR119987: L-allo-isoleucine--holo-[CmaA peptidyl-carrier protein] ligase

Reaction: diphosphate + O-(S-L-alloisoleucylpantetheine-4'-phosphoryl)serine residue + AMP = a holo-[CmaA isoleucyl-carrier-protein] + ATP + L-alloisoleucine
Mass and charge balanced.
Compounds:
- diphosphate (MNXM11; chebi:33019), HO7P2, charge -3, SMILES [H]OP(=O)([O-])OP(=O)([O-])[O-]
- O-(S-L-alloisoleucylpantetheine-4'-phosphoryl)serine residue (MNXM146206; chebi:85339), C20H37N4O9PS*2, charge 0, SMILES [*]N[C@@H](COP(=O)([O-])OCC(C)(C)[C@@H](O)C(=O)NCCC(=O)NCCSC(=O)[C@@H]([NH3+])[C@H](C)CC)C([*])=O
- AMP (MNXM728294; chebi:456215), C10H12N5O7P, charge -2, SMILES NC1=NC=NC2=C1N=CN2[C@@H]1O[C@H](COP(=O)([O-])[O-])[C@@H](O)[C@H]1O
- a holo-[CmaA isoleucyl-carrier-protein] (MNXM147981; metacycM:Holo-CmaA-peptidyl-carrier-protein), C14H25N3O8PS*2, charge -1, SMILES [*]N[C@@H](COP(=O)([O-])OCC(C)(C)[C@@H](O)C(=O)NCCC(=O)NCCS)C([*])=O
- ATP (MNXM3; chebi:30616), C10H12N5O13P3, charge -4, SMILES NC1=NC=NC2=C1N=CN2[C@@H]1O[C@H](COP(=O)([O-])OP(=O)([O-])OP(=O)([O-])[O-])[C@@H](O)[C@H]1O
- L-alloisoleucine (MNXM59280; chebi:85338), C6H13NO2, charge 0, SMILES CC[C@@H](C)[C@H]([NH3+])C(=O)[O-]
EC numbers: 6.2.1.46 (L-allo-isoleucine--holo-[CmaA peptidyl-carrier protein] ligase)

The same reaction in each source database:
- MetaCyc RXN-16278: ATP + L-allo-isoleucine + a holo-[CmaA isoleucyl-carrier-protein] = AMP + diphosphate + L-allo-isoleucyl-[CmaA peptidyl-carrier protein]
